Reaction: N-Formylmethionyl-tRNA(fMet) (MNXM163859) + Tetrahydrofolyl-[Glu](3) (MNXM169220) = 10-Formyltetrahydrofolyl-[Glu](3) (MNXM165512) + L-Methionyl-tRNA(Met) (MNXM741323)
Not balanced or not checked.
Compounds:
- N-Formylmethionyl-tRNA(fMet) (MNXM163859; sabiorkM:3831), C21H34NO18P2S*3, charge 0, SMILES [*]C1OC(COP(=O)(O)OC2C(COP(=O)(O)OC3C(CO)OC([*])C3O)OC([*])C2O)C(OC(=O)C(CCSC)NC=O)C1O
- Tetrahydrofolyl-[Glu](3) (MNXM169220; sabiorkM:26209)
- 10-Formyltetrahydrofolyl-[Glu](3) (MNXM165512; sabiorkM:26210)
- L-Methionyl-tRNA(Met) (MNXM741323; sabiorkM:3852), C25H38N6O17P2S*2, charge 0, SMILES [*]C1OC(CO)C(OP(=O)(O)OCC2OC([*])C(O)C2OP(=O)(O)OCC2OC(N3C=NC4=C(N)N=CN=C43)C(OC(=O)C(N)CCSC)C2O)C1O

The same reaction in each source database:
- SABIO-RK: L-Methionyl-tRNA(Met) + 10-Formyltetrahydrofolyl-[Glu](3) = N-Formylmethionyl-tRNA(fMet) + Tetrahydrofolyl-[Glu](3)

Names: methionyl-tRNA formyltransferase
EC numbers: 2.1.2.9 (methionyl-tRNA formyltransferase)
Source identifiers: SABIO-RK 11100
MetaNetX MNXR130253
